Pathway figure: Wound Healing Effect of Gintonin Involves Lysophosphatidic Acid Receptor/Vascular Endothelial Growth Factor Signaling Pathway in Keratinocytes
Paper: Wound Healing Effect of Gintonin Involves Lysophosphatidic Acid Receptor/Vascular Endothelial Growth Factor Signaling Pathway in Keratinocytes. Sun-Hye Choi, et al. Int J Mol Sci. 2021 Sep;22(18):10155. PMC8467330, F7

Caption: Prospective signaling pathways for gintonin-induced wound repair of keratinocytes. Lysophosphatidic acid (LPA) receptor activation by gintonin (GT) may activate protein kinase C (PKC)/extracellular signal-regulated kinase (ERK), phospholipase C (PLC)/intracellular Ca2+ mobilization through G-proteins, leading to keratinocyte proliferation and migration as well as vascular endothelial growth factor (VEGF) release. VEGF may also activate VEGF receptor/phosphoinositide 3-kinases (PI3K)/protein kinase B (AKT)/c-Jun N-terminal kinase (JNK), leading to keratinocyte proliferation and migration. Ultimately, these signaling pathways may promote skin wound repair. LPAR, lysophosphatidic acid receptor; VEGFR, vascular endothelial growth factor receptor.
